NLRP2 (Homo sapiens): relations recorded in Comparative Toxicogenomics Database

NLRP2 is affected by Aflatoxin B2 alpha [PMID 30157460]; CH-223191 [PMID 28655636]; acrolein [PMID 32699268]; alpha-pinene [PMID 32699268]; arsenite(3-) [PMID 23974009]; benzo[a]pyrene [PMID 27901495]; benzo[e]pyrene [PMID 30157460]; cadmium atom [PMID 33559965]; cisplatin [PMID 30871063]; ivermectin [PMID 32959892]; methapyrilene [PMID 30157460]; ozone [PMID 32699268]; paracetamol [PMID 26690555]; sodium arsenite [PMID 28589171, 34032870]; temozolomide [PMID 31758290]; testosterone [PMID 33359661]; valproic acid [PMID 23179753, 29154799]; volatile organic compound [PMID 32699268].